Phosphatidylinositol metabolism in Corynebacterium glutamicum (strain ATCC 13032 / DSM 20300 / JCM 1318 / BCRC 11384 / CCUG 27702 / LMG 3730 / NBRC 12168 / NCIMB 10025 / NRRL B-2784 / 534)

Class: Phospholipid metabolism

Member: GDP-mannose-dependent alpha-mannosyltransferase, gene mgtA (Cgl0469), UniProt Q8NT41, EC 2.4.1.-
  Function: Catalyzes the addition of a mannose residue from GDP-D-mannose to GlcAGroAc2 to generate 1,2-di-O-C16/C18:1-(alpha-D-mannopyranosyl)-(1-4)-(alpha-D-glucopyranosyluronic acid)-(1-3)-glycerol(ManGlcAGroAc2).
Member: GDP-mannose-dependent monoacylated alpha-(1-6)-phosphatidylinositol monomannoside mannosyltransferase, gene pimB (Cgl2186), UniProt Q8NNK8, EC 2.4.1.346
  a 1,2-diacyl-sn-glycero-3-phospho-[alpha-D-mannopyranosyl-(1<->6)-D-myo-inositol] + GDP-alpha-D-mannose = a 2,6-O-bis(alpha-D-mannopyranosyl)-1-phosphatidyl-1D-myo-inositol + GDP + H(+) [RHEA:52440] PMID:19395496
  a 1,2-diacyl-sn-glycero-3-phospho-[alpha-D-6-acyl-mannopyranosyl-(1<->6)-D-myo-inositol] + GDP-alpha-D-mannose = a 2-O-(alpha-D-mannosyl)-6-O-(6-O-acyl-alpha-D-mannosyl)-1-phosphatidyl-1D-myo-inositol + GDP + H(+) [RHEA:52444] PMID:19395496
  Function: Involved in the biosynthesis of phosphatidyl-myo-inositol mannosides (PIM) which are early precursors in the biosynthesis of lipomannans (LM) and lipoarabinomannans (LAM) (PubMed:18178556, PubMed:18421567, PubMed:19395496). Catalyzes the addition of a mannosyl residue from GDP-D-mannose (GDP-Man) to the position 6 of a phosphatidyl-myo-inositol bearing an alpha-1,2-linked mannose residue (PIM1) to generate phosphatidyl-myo-inositol bearing alpha-1,2- and alpha-1,6-linked mannose residues (Ac1PIM2) (PubMed:18178556, PubMed:19395496). PimB also catalyzes the addition of a mannosyl residue from GDP-Man to the position 6 of phosphatidyl-myo-inositol bearing an acylated alpha-1,2-linked mannose residue (Ac1PIM1) to generate monoacylated phosphatidyl-myo-inositol bearing alpha-1,2- and alpha-1,6-linked mannose residues (Ac1PIM2) (By similarity). The addition of the second mannosyl residue by PimB preferentially occurs before the acylation of the mannosyl residue transferred by PimA (By similarity). Also able to transfer a mannosyl residue from GDP-Man to the position 6 of a phosphatidyl-myo-inositol (PI), but this reaction is very slow (By similarity).
  Evidence for the pathway: curator inference (PMID:19395496)
